One subsystem of Curated model of A. baumannii ATCC 19606 (BioModels MODEL2406250008), a genome-scale metabolic model of Acinetobacter baumannii ATCC 19606 = CIP 70.34 = JCM 6841: 1 reaction and 1 gene.

- External Taurine [extracellular] + ATP [cytoplasm] -> Taurine [cytoplasm] + ADP [cytoplasm] + Orthophosphate [cytoplasm]. Taurine ABC transporter, encoded by PROKKA_00205.

Subsystem: TR transport